Reaction: H2O + 2-Amino-4,7-dihydroxypteridine <-> NH3 + 2,4,7-Trihydroxypteridine (SABIO-RK)
MetaNetX Reaction: MNXR172122

Agrobacterium tumefaciens: pterin deaminase (EC 3.5.4.11).
  - H2O + 2-Amino-4,7-dihydroxypteridine => 2,4,7-Trihydroxypteridine + NH3; recombinant; pH 7.7; kcat/Km(2-Amino-4,7-dihydroxypteridine) 2.8e+05 M^-1 s^-1, Km(2-Amino-4,7-dihydroxypteridine) 5.7e-06 ± 5e-07 M, kcat 1.6 ± 0.1 s^-1